Pathway figure: mTORC1 and mTORC2 complexes
Paper: Harnessing the mTOR Pathway for Tuberculosis Treatment. Pooja Singh, et al. Front Microbiol. 2018;9:70. PMC5797605, F2
Candidate Homo sapiens genes, from OCR of the figure and alias matching: MTOR, C2, DEPTOR, TSC2, TSC1, RHEB, PPARA

Caption: mTORC1 and mTORC2 complexes. mTORC1: Is a five component complex with DEPTOR and PRAS40 as negative regulators and RAPTOR and mSLT8 as positive regulators. It regulates different cellular processes like lipid metabolism and protein metabolism other than autophagy as seen in Figure . It is influenced by the nutrient and energy level in cell and gets shut down or inhibited when cell encounters reducing nutrient level and decrease in energy. Inhibition of mTORC1 leads to inhibition of cellular metabolic processes. mTORC2; A six component complex has DEPTOR as its negative regulator and RICTOR and mSLT8 as positive regulators. This complex influences activation of mTORC1 by phosphorylation of AKT. How nutrient level influences mTORC2 is not known yet.
